L-leucine biosynthesis in Bacteroides fragilis (strain YCH46)

Class: Amino-acid biosynthesis

Sub-pathway: L-leucine from 3-methyl-2-oxobutanoate
Step 2 of 4: 3-isopropylmalate dehydratase large subunit, gene leuC (BF3447), UniProt Q64QP1, EC 4.2.1.33
  (2R,3S)-3-isopropylmalate = (2S)-2-isopropylmalate [RHEA:32287]
  Cofactors: [4Fe-4S] cluster
  Function: Catalyzes the isomerization between 2-isopropylmalate and 3-isopropylmalate, via the formation of 2-isopropylmaleate.
  Evidence for the pathway: by sequence model
Step 3 of 4: 3-isopropylmalate dehydrogenase, gene leuB (BF3444), UniProt P54354, EC 1.1.1.85
  (2R,3S)-3-isopropylmalate + NAD(+) = 4-methyl-2-oxopentanoate + CO2 + NADH [RHEA:32271]
  Cofactors: Mg(2+), Mn(2+)
  Location: Cytoplasm
